# isocarbacyclin
Type: synthetic organic

Targets:
- EP2 receptor [Ptger2] (agonist, full agonist; pKi 6.0; mouse; PMID 9313928)
- EP3 receptor [Ptger3] (agonist, full agonist; pKi 7.5; mouse; PMID 9313928)
- IP receptor [Ptgir] (agonist, full agonist; pKi 7.8; mouse; PMID 9313928)